COY1 (SGD:S000001662)
Organism: Saccharomyces cerevisiae S288C
Type: Gene Ontology causal activity model

Annotated activities:
- COY1 has SNARE binding [direct assay: PMID 31073031]
- COY1 acts in Golgi vesicle transport [genetic interaction: PMID 12429822]
- COY1 acts in obsolete Golgi vesicle docking [direct assay: PMID 31073031]
Other statements:
- COY1 (located in Golgi membrane) [direct assay: PMID 31073031]